MNXR159748: NADHX epimerase

Reaction: (R)-NADHX (MNXM1093417) = Adenosine 5'-(3-{5-[(2S)-5-carbamoyl-2-hydroxy-3,4-dihydropyridin-1-yl]-5-deoxy-?-D-ribofuranosyl} dihydrogen diphosphate) (MNXM1093418)
Not balanced or not checked.

The same reaction in each source database:
- BiGG NADHXE (NADHX epimerase): (R)-NADHX = Adenosine 5'-(3-{5-[(2S)-5-carbamoyl-2-hydroxy-3,4-dihydropyridin-1-yl]-5-deoxy-?-D-ribofuranosyl} dihydrogen diphosphate)
